Curated chemical-gene interactions, Comparative Toxicogenomics Database (part 36 of 41)
Organism: Mus musculus

- [the compound co-treated with Dietary Sucrose] results in increased negative regulation of mitochondrial ATP synthesis coupled electron transport, in Mitochondria, Liver (PMID 28275691)
- the compound results in increased negative regulation of mitochondrial ATP synthesis coupled proton transport, in Liver, Capillaries, Endothelial Cells, Cells, Cultured (PMID 30809151)
- Dibutyl Phthalate promotes the reaction [[Streptozocin co-treated with the compound] results in increased negative regulation of phosphatidylinositol 3-kinase signaling], in Pancreas (PMID 29526571)
- L 783281 inhibits the reaction [[Streptozocin co-treated with the compound] results in increased negative regulation of phosphatidylinositol 3-kinase signaling], in Pancreas (PMID 29526571)
- [Streptozocin co-treated with the compound] results in increased negative regulation of phosphatidylinositol 3-kinase signaling, in Pancreas (PMID 29526571)
- acanthoic acid inhibits the reaction [the compound results in increased negative regulation of protein serine/threonine kinase activity], in Liver (PMID 31421115)
- the compound results in increased negative regulation of protein serine/threonine kinase activity, in Liver (PMID 31421115)
- [the compound affects response to 5-fluorouracil] which results in increased negative regulation of somatic stem cell population maintenance, in Bone Marrow (PMID 29305999)
- [the compound co-treated with Streptozocin] results in increased negative regulation of superoxide dismutase activity, in Kidney (PMID 29988851)
- the compound results in increased negative regulation of superoxide dismutase activity, in Liver (PMID 35755273)
- Glucagon analog inhibits the reaction [[the compound co-treated with Streptozocin] results in increased negative regulation of superoxide dismutase activity], in Kidney (PMID 29988851)
- nuciferine inhibits the reaction [the compound results in increased negative regulation of superoxide dismutase activity], in Liver (PMID 35755273)
- Coptidis rhizoma extract inhibits the reaction [the compound results in increased negative regulation of very-low-density lipoprotein particle clearance], in Blood, Serum (PMID 38103844)
- the compound results in increased negative regulation of very-low-density lipoprotein particle clearance, in Blood, Serum (PMID 38103844)
- the compound results in decreased neuromuscular synaptic transmission, in Colon, Myocytes, Smooth Muscle (PMID 27288421)
- the compound results in decreased nitric oxide biosynthetic process, in Colon, Myenteric Plexus, Ganglia (PMID 27288421)
- the compound affects nitric-oxide synthase activity, in Aorta (PMID 24017971)
- the compound affects nitric-oxide synthase activity, in Heart (PMID 27260466)
- Quercetin affects the reaction [the compound affects nitric-oxide synthase activity], in Aorta (PMID 24017971)
- Quercetin affects the reaction [the compound affects nitric-oxide synthase activity], in Heart (PMID 27260466)
- Resveratrol affects the reaction [the compound affects nitric-oxide synthase activity], in Heart (PMID 27260466)
- Thioctic Acid affects the reaction [the compound affects nitric-oxide synthase activity], in Heart (PMID 27260466)
- the compound results in increased NLRP3 inflammasome complex assembly, in Podocytes (PMID 24508291)
- PYCARD gene mutant form inhibits the reaction [the compound results in increased NLRP3 inflammasome complex assembly], in Podocytes (PMID 24508291)
- PYCARD mutant form inhibits the reaction [the compound results in increased NLRP3 inflammasome complex assembly], in Podocytes (PMID 24508291)
- alpha-methyltyrosine methyl ester affects the reaction [[[DUSP8 protein affects the susceptibility to the compound] which affects norepinephrine metabolic process] which affects the abundance of Norepinephrine], in Liver (PMID 32780722)
- alpha-methyltyrosine methyl ester affects the reaction [[[DUSP8 protein affects the susceptibility to the compound] which affects norepinephrine metabolic process] which affects the abundance of Norepinephrine], in Muscles (PMID 32780722)
- alpha-methyltyrosine methyl ester affects the reaction [[[DUSP8 protein affects the susceptibility to the compound] which affects norepinephrine metabolic process] which affects the abundance of Norepinephrine], in Pancreas (PMID 32780722)
- [DUSP8 protein affects the susceptibility to the compound] which affects norepinephrine metabolic process, in Liver (PMID 32780722)
- [DUSP8 protein affects the susceptibility to the compound] which affects norepinephrine metabolic process, in Muscles (PMID 32780722)
- [DUSP8 protein affects the susceptibility to the compound] which affects norepinephrine metabolic process, in Pancreas (PMID 32780722)
- [[DUSP8 protein affects the susceptibility to the compound] which affects norepinephrine metabolic process] which affects the abundance of Norepinephrine, in Liver (PMID 32780722)
- [[DUSP8 protein affects the susceptibility to the compound] which affects norepinephrine metabolic process] which affects the abundance of Norepinephrine, in Muscles (PMID 32780722)
- [[DUSP8 protein affects the susceptibility to the compound] which affects norepinephrine metabolic process] which affects the abundance of Norepinephrine, in Pancreas (PMID 32780722)
- [Streptozocin co-treated with the compound] affects one-carbon metabolic process, in Liver (PMID 29127188)
- [Streptozocin co-treated with the compound] affects one-carbon metabolic process, in Plasma (PMID 29127188)
- [[Streptozocin co-treated with the compound] affects one-carbon metabolic process] which results in decreased abundance of Glutathione, in Liver (PMID 29127188)
- [[Streptozocin co-treated with the compound] affects one-carbon metabolic process] which results in decreased abundance of Methionine, in Liver (PMID 29127188)
- [[Streptozocin co-treated with the compound] affects one-carbon metabolic process] which results in increased abundance of Homocysteine, in Plasma (PMID 29127188)
- [[Streptozocin co-treated with the compound] affects one-carbon metabolic process] which results in increased abundance of S-Adenosylhomocysteine, in Liver (PMID 29127188)
- [[Streptozocin co-treated with the compound] affects one-carbon metabolic process] which results in increased abundance of S-Adenosylhomocysteine, in Plasma (PMID 29127188)
- [[Streptozocin co-treated with the compound] affects one-carbon metabolic process] which results in increased abundance of S-Adenosylmethionine, in Liver (PMID 29127188)
- [the compound co-treated with 2,2',4,4'-tetrabromodiphenyl ether] results in increased ornithine biosynthetic process, in Serum (PMID 29523931)
- the compound results in decreased osteoblast proliferation, in Tibia, Bone Marrow (PMID 34378824)
- Calcitriol inhibits the reaction [[Streptozocin co-treated with the compound] results in increased osteoclast proliferation], in Femur, Osteoclasts (PMID 33450223)
- the compound results in increased osteoclast proliferation, in Tibia, Bone Marrow (PMID 34378824)
- [Streptozocin co-treated with the compound] results in increased osteoclast proliferation, in Femur, Osteoclasts (PMID 33450223)
- Genistein promotes the reaction [the compound results in increased ovarian follicle atresia], in Ovarian Follicle (PMID 31747621)
- the compound affects ovarian follicle development, in Ovarian Follicle, Corpus Luteum (PMID 31747621)
- [Diethylhexyl Phthalate co-treated with the compound] affects ovarian follicle development, in Ovary, Ovarian Follicle (PMID 30939196)
- [Genistein co-treated with the compound] affects ovarian follicle development, in Ovarian Follicle, Corpus Luteum (PMID 31747621)
- the compound results in increased peptidyl-threonine phosphorylation, in Kidney (PMID 32035863)
- Lignin analog promotes the reaction [the compound results in increased peptidyl-threonine phosphorylation], in Kidney (PMID 32035863)
- [[perfluorohexanesulfonic acid co-treated with the compound co-treated with Dietary Carbohydrates] affects phosphatidylcholine metabolic process] which affects the abundance of Phosphatidylcholines, in Serum (PMID 32991729)
- [[perfluorooctane sulfonic acid co-treated with the compound co-treated with Dietary Carbohydrates] affects phosphatidylcholine metabolic process] which affects the abundance of Phosphatidylcholines, in Serum (PMID 32991729)
- [[perfluorohexanesulfonic acid co-treated with the compound co-treated with Dietary Carbohydrates] affects phosphatidylethanolamine metabolic process] which affects the abundance of Phosphatidylethanolamines, in Serum (PMID 32991729)
- [[perfluorooctane sulfonic acid co-treated with the compound co-treated with Dietary Carbohydrates] affects phosphatidylethanolamine metabolic process] which affects the abundance of Phosphatidylethanolamines, in Serum (PMID 32991729)
- 7,14-dihydroxydocosa-4,8,10,12,16,19-hexaenoic acid inhibits the reaction [the compound results in increased positive regulation of adipose tissue development], in Adipose Tissue, White (PMID 29414781)
- Cannabidiol analog inhibits the reaction [the compound results in increased positive regulation of adipose tissue development], in Adipose Tissue, White (PMID 30382123)
- caryophyllene inhibits the reaction [[Lipopolysaccharides co-treated with the compound] results in increased positive regulation of adipose tissue development], in Adipose Tissue (PMID 28624443)
- [the compound co-treated with Dietary Sucrose] results in increased positive regulation of adipose tissue development, in Intra-Abdominal Fat (PMID 21462320)
- the compound inhibits the reaction [bisphenol A results in increased positive regulation of adipose tissue development], in Adipose Tissue, White (PMID 27145005)
- the compound results in increased positive regulation of adipose tissue development, in Epididymis, Adipose Tissue, White (PMID 24465016, 26397111, 28031460)
- the compound results in increased positive regulation of adipose tissue development, in Subcutaneous Fat (PMID 24465016, 26397111, 27713108)
- the compound results in increased positive regulation of adipose tissue development, in Intra-Abdominal Fat (PMID 27128347, 30577593, 32035863)
- the compound results in increased positive regulation of adipose tissue development, in Adipose Tissue, White (PMID 29414781, 30382123, 32979393)
- the compound results in increased positive regulation of adipose tissue development, in Body Regions (PMID 33412187)
- [Estrogens deficiency results in increased susceptibility to [the compound co-treated with Dietary Sucrose]] which results in increased positive regulation of adipose tissue development, in Intra-Abdominal Fat (PMID 29175711)
- [Estrogens deficiency results in increased susceptibility to [the compound co-treated with Dietary Sucrose]] which results in increased positive regulation of adipose tissue development, in Subcutaneous Fat (PMID 29175711)
- [Lipopolysaccharides co-treated with the compound] results in increased positive regulation of adipose tissue development, in Adipose Tissue (PMID 28624443)
- manganese(III)-tetrakis(4-benzoic acid)porphyrin inhibits the reaction [the compound results in increased positive regulation of adipose tissue development], in Epididymis, Adipose Tissue, White (PMID 26397111)
- manganese(III)-tetrakis(4-benzoic acid)porphyrin inhibits the reaction [the compound results in increased positive regulation of adipose tissue development], in Subcutaneous Fat (PMID 26397111)
- [perfluorohexanesulfonic acid co-treated with the compound] affects positive regulation of adipose tissue development, in Adipose Tissue, White (PMID 32991729)
- puag-haad inhibits the reaction [the compound results in increased positive regulation of adipose tissue development], in Intra-Abdominal Fat (PMID 30577593)
- Quercetin inhibits the reaction [[the compound co-treated with Dietary Sucrose] results in increased positive regulation of adipose tissue development], in Intra-Abdominal Fat (PMID 21462320)
- Quercetin inhibits the reaction [the compound results in increased positive regulation of adipose tissue development], in Epididymis, Adipose Tissue, White (PMID 24465016)
- Quercetin inhibits the reaction [the compound results in increased positive regulation of adipose tissue development], in Subcutaneous Fat (PMID 24465016)
- Rifampin inhibits the reaction [the compound results in increased positive regulation of adipose tissue development], in Body Regions (PMID 33412187)
- [bromodichloromethane co-treated with the compound] affects positive regulation of apoptotic process, in Liver (PMID 24211274)
- [the compound co-treated with Streptozocin] results in increased positive regulation of apoptotic process, in Insulin-Secreting Cells (PMID 33812996)
- the compound results in increased positive regulation of apoptotic process, in Kidney (PMID 26655953)
- LEP protein affects the reaction [[bromodichloromethane co-treated with the compound] affects positive regulation of apoptotic process], in Liver (PMID 24211274)
- [LEPR gene mutant form results in increased susceptibility to the compound] which results in increased positive regulation of apoptotic process, in Myocytes, Cardiac (PMID 35235096)
- NUS1 protein inhibits the reaction [[the compound co-treated with Streptozocin] results in increased positive regulation of apoptotic process], in Insulin-Secreting Cells (PMID 33812996)
- obeticholic acid inhibits the reaction [the compound results in increased positive regulation of apoptotic process], in Kidney (PMID 26655953)
- [PRF1 protein co-treated with RAG2 protein] affects the reaction [[bromodichloromethane co-treated with the compound] affects positive regulation of apoptotic process], in Liver (PMID 24211274)
- the compound inhibits the reaction [15-Hydroxy-11 alpha,9 alpha-(epoxymethano)prosta-5,13-dienoic Acid results in increased positive regulation of artery smooth muscle contraction], in Aorta (PMID 27128347)
- the compound inhibits the reaction [Phenylephrine results in increased positive regulation of artery smooth muscle contraction], in Aorta (PMID 27128347)
- the compound inhibits the reaction [Potassium results in increased positive regulation of artery smooth muscle contraction], in Aorta (PMID 27128347)
- [the compound co-treated with Dietary Sucrose] results in increased positive regulation of ATP metabolic process, in Liver (PMID 31273855)
- [[the compound co-treated with Dietary Sucrose] results in increased positive regulation of ATP metabolic process] which results in decreased abundance of Adenosine Triphosphate, in Liver (PMID 31273855)
- N-(oxo-5,6-dihydrophenanthridin-2-yl)-N,N-dimethylacetamide hydrochloride inhibits the reaction [[the compound co-treated with Dietary Sucrose] results in increased positive regulation of ATP metabolic process], in Liver (PMID 31273855)
- N-(oxo-5,6-dihydrophenanthridin-2-yl)-N,N-dimethylacetamide hydrochloride inhibits the reaction [[[the compound co-treated with Dietary Sucrose] results in increased positive regulation of ATP metabolic process] which results in decreased abundance of Adenosine Triphosphate], in Liver (PMID 31273855)
- puerarin inhibits the reaction [[the compound co-treated with Dietary Sucrose] results in increased positive regulation of ATP metabolic process], in Liver (PMID 31273855)
- puerarin inhibits the reaction [[[the compound co-treated with Dietary Sucrose] results in increased positive regulation of ATP metabolic process] which results in decreased abundance of Adenosine Triphosphate], in Liver (PMID 31273855)
- Anticholesteremic Agents promotes the reaction [[the compound co-treated with Dietary Sucrose] results in increased positive regulation of autophagosome assembly], in Liver (PMID 28275691)
- [the compound co-treated with Dietary Sucrose] results in increased positive regulation of autophagosome assembly, in Liver (PMID 28275691)
- the compound results in increased positive regulation of autophagosome assembly, in Intestinal Mucosa (PMID 26223300)
- Resveratrol promotes the reaction [the compound results in increased positive regulation of autophagosome assembly], in Intestinal Mucosa (PMID 26223300)
- the compound results in decreased positive regulation of autophagy, in Kidney (PMID 26655953)
- obeticholic acid inhibits the reaction [the compound results in decreased positive regulation of autophagy], in Kidney (PMID 26655953)
- [the compound co-treated with Estrogens deficiency] results in increased positive regulation of bone resorption, in Cancellous Bone (PMID 34619157)
- the compound inhibits the reaction [tributyltin inhibits the reaction [Estrogens deficiency results in increased positive regulation of bone resorption]], in Cancellous Bone (PMID 34619157)
- tributyltin promotes the reaction [[the compound co-treated with Estrogens deficiency] results in increased positive regulation of bone resorption], in Cortical Bone (PMID 34619157)
- the compound results in increased positive regulation of cell growth, in Epididymis, Adipocytes, White (PMID 24465016)
- the compound results in increased positive regulation of cell growth, in Intra-Abdominal Fat, Adipocytes (PMID 30711707)
- perfluorooctanoic acid inhibits the reaction [the compound results in increased positive regulation of cell growth], in Intra-Abdominal Fat, Adipocytes (PMID 30711707)
- Quercetin inhibits the reaction [the compound results in increased positive regulation of cell growth], in Epididymis, Adipocytes, White (PMID 24465016)
- 2,4-Dichlorophenoxyacetic Acid inhibits the reaction [[Sucrose co-treated with the compound] results in increased positive regulation of cell population proliferation], in Prostate (PMID 37516258)
- [the compound co-treated with Streptozocin] results in increased positive regulation of cell population proliferation, in Glucagon-Secreting Cells (PMID 33812996)
- the compound results in increased positive regulation of cell population proliferation, in Aorta, Tunica Media (PMID 27370414)
- the compound results in increased positive regulation of cell population proliferation, in Epididymis, Adipose Tissue, White (PMID 28031460)
- NUS1 protein inhibits the reaction [[the compound co-treated with Streptozocin] results in increased positive regulation of cell population proliferation], in Glucagon-Secreting Cells (PMID 33812996)
- [Sucrose co-treated with the compound] results in increased positive regulation of cell population proliferation, in Prostate (PMID 37516258)
- [Vinyl Chloride co-treated with the compound co-treated with Dietary Carbohydrates] results in increased positive regulation of cell population proliferation, in Liver (PMID 37061008)
- Zinc deficiency promotes the reaction [the compound results in increased positive regulation of cell population proliferation], in Aorta, Tunica Media (PMID 27370414)
- Zinc inhibits the reaction [the compound results in increased positive regulation of cell population proliferation], in Aorta, Tunica Media (PMID 27370414)
- 3-(4-(4-(3-methyl-1-phenyl-1H-pyrazol-5-yl)piperazin-1-yl)pyrrolidin-2-ylcarbonyl)thiazolidine inhibits the reaction [the compound results in increased positive regulation of cell size], in Adipocytes (PMID 32639145)
- Cannabidiol analog inhibits the reaction [the compound results in increased positive regulation of cell size], in Adipocytes, White (PMID 30382123)
- [the compound co-treated with Dietary Sugars] results in increased positive regulation of cell size, in Adipose Tissue, Brown (PMID 28611668)
- [the compound co-treated with Dietary Sugars] results in increased positive regulation of cell size, in Subcutaneous Fat, Adipose Tissue, White (PMID 28611668)
- the compound promotes the reaction [imidacloprid results in increased positive regulation of cell size], in Adipocytes, White (PMID 27960282)
- the compound results in increased positive regulation of cell size, in Adipocytes (PMID 19030233, 32639145, 32735172)
- the compound results in increased positive regulation of cell size, in Adipose Tissue, White (PMID 27605626)
- the compound results in increased positive regulation of cell size, in Intra-Abdominal Fat, Adipocytes (PMID 30577593)
- the compound results in increased positive regulation of cell size, in Mammary Glands, Animal, Adipocytes (PMID 29197120)
- the compound results in increased positive regulation of cell size, in Intra-Abdominal Fat, Adipocytes, White (PMID 27128347)
- the compound results in increased positive regulation of cell size, in Adipocytes, White (PMID 30382123)
- the compound results in increased positive regulation of cell size, in Tibia, Adipocytes (PMID 34378824)
- embelin inhibits the reaction [the compound results in increased positive regulation of cell size], in Adipocytes (PMID 32735172)
- imidacloprid promotes the reaction [the compound results in increased positive regulation of cell size], in Adipocytes, White (PMID 27960282)
- INT 131 inhibits the reaction [[the compound co-treated with Dietary Sugars] results in increased positive regulation of cell size], in Subcutaneous Fat, Adipose Tissue, White (PMID 28611668)
- INT 131 promotes the reaction [[the compound co-treated with Dietary Sugars] results in increased positive regulation of cell size], in Adipose Tissue, Brown (PMID 28611668)
- KCNMA1 gene mutant form inhibits the reaction [the compound results in increased positive regulation of cell size], in Adipose Tissue, White (PMID 27605626)
- Orlistat inhibits the reaction [the compound results in increased positive regulation of cell size], in Adipocytes (PMID 32735172)
- Particulate Matter promotes the reaction [the compound results in increased positive regulation of cell size], in Intra-Abdominal Fat, Adipocytes, White (PMID 27128347)
- puag-haad inhibits the reaction [the compound results in increased positive regulation of cell size], in Intra-Abdominal Fat, Adipocytes (PMID 30577593)
- Resveratrol inhibits the reaction [the compound results in increased positive regulation of cell size], in Mammary Glands, Animal, Adipocytes (PMID 29197120)
- Rimonabant inhibits the reaction [the compound results in increased positive regulation of cell size], in Adipocytes (PMID 19030233)
- Rosiglitazone inhibits the reaction [[the compound co-treated with Dietary Sugars] results in increased positive regulation of cell size], in Subcutaneous Fat, Adipose Tissue, White (PMID 28611668)
- Rosiglitazone promotes the reaction [[the compound co-treated with Dietary Sugars] results in increased positive regulation of cell size], in Adipose Tissue, Brown (PMID 28611668)
- aucubin inhibits the reaction [[Streptozocin co-treated with the compound] results in increased positive regulation of cellular response to oxidative stress], in Liver (PMID 35961541)
- [Streptozocin co-treated with the compound] results in increased positive regulation of cellular response to oxidative stress, in Liver (PMID 35961541)
- bergenin inhibits the reaction [[Streptozocin co-treated with the compound] results in increased positive regulation of cholesterol biosynthetic process], in Liver (PMID 37482253)
- [[the compound co-treated with Dietary Sucrose] results in increased positive regulation of cholesterol biosynthetic process] which results in increased abundance of Cholesterol, in Serum (PMID 36511616)
- the compound results in increased positive regulation of cholesterol biosynthetic process, in Blood, Serum (PMID 33982526, 38006352)
- [Diethylhexyl Phthalate co-treated with the compound] results in increased positive regulation of cholesterol biosynthetic process, in Liver (PMID 34303773)
- nuciferine inhibits the reaction [the compound results in increased positive regulation of cholesterol biosynthetic process], in Blood, Serum (PMID 33982526, 38006352)
- [Streptozocin co-treated with the compound] results in increased positive regulation of cholesterol biosynthetic process, in Liver (PMID 37482253)
- Coptidis rhizoma extract inhibits the reaction [the compound results in increased positive regulation of cholesterol import], in Liver (PMID 38103844)
- the compound results in increased positive regulation of cholesterol import, in Blood, Serum (PMID 38103844)
- the compound results in increased positive regulation of cholesterol import, in Liver (PMID 38103844)
- obeticholic acid inhibits the reaction [the compound results in increased positive regulation of cholesterol import], in Liver (PMID 38103844)
- acanthoic acid inhibits the reaction [the compound results in increased positive regulation of collagen biosynthetic process], in Liver (PMID 31421115)
- alisol B inhibits the reaction [[the compound co-treated with Carbon Tetrachloride] results in increased positive regulation of collagen biosynthetic process], in Liver (PMID 35745142)
- [APOE gene mutant form results in increased susceptibility to the compound] which results in increased positive regulation of collagen biosynthetic process, in Sinus of Valsalva (PMID 30996006)
- [APOE gene mutant form results in increased susceptibility to the compound] which results in increased positive regulation of collagen biosynthetic process, in Brachiocephalic Trunk (PMID 30996006)
- [the compound co-treated with Carbon Tetrachloride] results in increased positive regulation of collagen biosynthetic process, in Liver (PMID 35745142)
- the compound results in increased positive regulation of collagen biosynthetic process, in Liver (PMID 31421115)
- NR1H4 protein inhibits the reaction [[APOE gene mutant form results in increased susceptibility to the compound] which results in increased positive regulation of collagen biosynthetic process], in Sinus of Valsalva (PMID 30996006)
- NR1H4 protein inhibits the reaction [[APOE gene mutant form results in increased susceptibility to the compound] which results in increased positive regulation of collagen biosynthetic process], in Brachiocephalic Trunk (PMID 30996006)
- SRC protein inhibits the reaction [[APOE gene mutant form results in increased susceptibility to the compound] which results in increased positive regulation of collagen biosynthetic process], in Sinus of Valsalva (PMID 30996006)
- SRC protein inhibits the reaction [[APOE gene mutant form results in increased susceptibility to the compound] which results in increased positive regulation of collagen biosynthetic process], in Brachiocephalic Trunk (PMID 30996006)
- 24-diamino-5-phenylthiazole inhibits the reaction [[APOE gene mutant form results in increased susceptibility to the compound] which results in increased positive regulation of collagen fibril organization], in Sinus of Valsalva, Tunica Intima (PMID 32853627)
- [APOE gene mutant form results in increased susceptibility to the compound] which results in increased positive regulation of collagen fibril organization, in Sinus of Valsalva, Tunica Intima (PMID 32853627)
- T0901317 inhibits the reaction [[APOE gene mutant form results in increased susceptibility to the compound] which results in increased positive regulation of collagen fibril organization], in Sinus of Valsalva, Tunica Intima (PMID 32853627)
- [the compound co-treated with Dietary Carbohydrates] results in increased positive regulation of connective tissue replacement involved in inflammatory response wound healing, in Liver (PMID 37061008)
- Vinyl Chloride promotes the reaction [[the compound co-treated with Dietary Carbohydrates] results in increased positive regulation of connective tissue replacement involved in inflammatory response wound healing], in Liver (PMID 37061008)
- [the compound co-treated with Vinyl Chloride] results in increased positive regulation of cytokine production involved in inflammatory response, in Liver (PMID 31774537)
- the compound results in increased positive regulation of cytokine production involved in inflammatory response, in Aorta, Tunica Media (PMID 27370414)
- gingerenone A inhibits the reaction [the compound results in increased positive regulation of cytokine production involved in inflammatory response], in Adipose Tissue, White (PMID 28556482)
- Zinc deficiency promotes the reaction [the compound results in increased positive regulation of cytokine production involved in inflammatory response], in Aorta, Tunica Media (PMID 27370414)
- Zinc inhibits the reaction [the compound results in increased positive regulation of cytokine production involved in inflammatory response], in Aorta, Tunica Media (PMID 27370414)
- the compound results in decreased positive regulation of cytosolic calcium ion concentration, in Myocytes, Cardiac (PMID 25549548)
- Ethanol promotes the reaction [the compound results in decreased positive regulation of cytosolic calcium ion concentration], in Myocytes, Cardiac (PMID 25549548)
- Berberine inhibits the reaction [[the compound results in increased positive regulation of detection of glucose] which results in increased abundance of Blood Glucose], in Blood (PMID 37511356)
- the compound results in increased positive regulation of eating behavior (PMID 27960282)
- the compound results in decreased positive regulation of fat cell differentiation, in Adipose Tissue, White (PMID 28242765)
- the compound results in increased positive regulation of fat cell proliferation, in Muscle, Skeletal (PMID 24586721)
- the compound results in increased positive regulation of fat cell proliferation, in Adipocytes (PMID 33982526)
- nuciferine inhibits the reaction [the compound results in increased positive regulation of fat cell proliferation], in Adipocytes (PMID 33982526)

Compound: Dietary Fats (MeSH D004041)
